ascorbate ferrireductase (transmembrane)
EC 7.2.1.3
Class: Translocases > Catalysing the translocation of inorganic cations > Linked to oxidoreductase reactions
Systematic name: Fe(III):ascorbate oxidorectuctase (electron-translocating)
Also called: cytochrome b561 (ambiguous)

Reaction:
  ascorbate[side 1] + Fe(III)[side 2] = monodehydroascorbate[side 1] + Fe(II)[side 2]

Reactions in KEGG:
  Ascorbate + Fe3+ <=> Monodehydroascorbate + Fe2+ (R09739)

Substrates:
  ascorbate[side 1]; Fe(III)[side 2]

Products:
  monodehydroascorbate[side 1]; Fe(II)[side 2]

Comment:
  A diheme cytochrome that transfers electrons across a single membrane, such as the outer membrane of the enterocyte, or the tonoplast membrane of the plant cell vacuole. Acts on hexacyanoferrate(III) and other ferric chelates.

Orthologs:
  plasma membrane ascorbate-dependent reductase (CYBRD1, Dcytb, K08370): human CYBRD1
  transmembrane reductase (CYB561D2, K08371): human CYB561D2
  transmembrane ascorbate-dependent reductase (CYB561, K08360): human CYB561; Arabidopsis AT1G14730, AT1G26100, ACYB-2, CYB-1
  lysosomal membrane ascorbate-dependent ferrireductase (CYB561A3, CYBASC3, K16295): human CYB561A3

History:
  EC 7.2.1.3 created 2011 as EC 1.16.5.1, transferred 2018 to EC 7.2.1.3

References:
  Flatmark T and Terland O. Cytochrome b 561 of the bovine adrenal chromaffin granules. A high potential b-type cytochrome. Biochim Biophys Acta 253:487-91 (1971) PMID:4332308
  McKie AT et al. An iron-regulated ferric reductase associated with the absorption of dietary iron. Science 291:1755-9 (2001) PMID:11230685
  Su D and Asard H. Three mammalian cytochromes b561 are ascorbate-dependent ferrireductases. FEBS J 273:3722-34 (2006) PMID:16911521
  Berczi A et al. An Arabidopsis cytochrome b561 with trans-membrane ferrireductase capability. FEBS Lett 581:1505-8 (2007) PMID:17376442
  Wyman S et al. Dcytb (Cybrd1) functions as both a ferric and a cupric reductase in vitro. FEBS Lett 582:1901-6 (2008) PMID:18498772
  Glanfield A et al. A cytochrome b561 with ferric reductase activity from the parasitic blood fluke,  Schistosoma japonicum. PLoS Negl Trop Dis 4:e884 (2010) PMID:21103361
